DNA nucleotidylexotransferase
Rhea reaction RHEA:22508 (part 1 of 4)

Enzyme classification: EC 2.7.7.31, DNA nucleotidylexotransferase; EC 2.7.7.49, RNA-directed DNA polymerase; EC 2.7.7.7, DNA-directed DNA polymerase
Equation: DNA(n) + a 2'-deoxyribonucleoside 5'-triphosphate = DNA(n+1) + diphosphate
Left side:
- DNA(n): POLYMER:17339; formula H2O(C5H7O5PR)n, charge (0)(-1)n; polymer of CHEBI:173112
- a 2'-deoxyribonucleoside 5'-triphosphate [2'-deoxyribonucleoside 5'-triphosphate(4−)]: CHEBI:61560; formula C5H8O12P3R, charge -4; SMILES *[C@H]1C[C@H](O)[C@@H](COP(=O)([O-])OP(=O)([O-])OP(=O)([O-])[O-])O1
Right side:
- DNA(n+1): POLYMER:17340; formula H2O(C5H7O5PR)n+1, charge (0)(-1)n+1; polymer of CHEBI:173112
- diphosphate [diphosphate(3−)]: CHEBI:33019; formula HO7P2, charge -3; SMILES O=P([O-])([O-])OP(=O)([O-])O
Status: approved, chemically balanced.
Gene Ontology function: GO:0034061 DNA polymerase activity
Cross-references: EcoCyc DNA-NUCLEOTIDYLEXOTRANSFERASE-RXN; MetaCyc DNA-NUCLEOTIDYLEXOTRANSFERASE-RXN; EcoCyc DNA-DIRECTED-DNA-POLYMERASE-RXN; MetaCyc DNA-DIRECTED-DNA-POLYMERASE-RXN; KEGG R00379
General form of 2 reaction(s):
- dZTP + DNA(n) = DNA(n)-Z + diphosphate (RHEA:67728)
- DNA(n) + dCTP = DNA(n)-C + diphosphate (RHEA:86319)

Enzymes curated in Swiss-Prot (1182 proteins, 732 organisms):
- Acinetobacter phage SH-Ab 15497: dpoZ, DNA polymerase DpoZ (A0A2H5BHJ5; experimental; PMID:33926956)
- African swine fever virus (strain Badajoz 1971 Vero-adapted) (Ba71V) (ASFV): DPOL, DNA polymerase beta (P42489); Ba71V-97, Repair DNA polymerase X (P42494; experimental; PMID:24617852)
- Arabidopsis thaliana (Mouse-ear cress): POL2A, DNA polymerase epsilon catalytic subunit A (F4HW04; by similarity); POLIA, DNA polymerase I A, chloroplastic/mitochondrial (F4I6M1); POL2B, DNA polymerase epsilon catalytic subunit B (F4IFN6; by similarity); POLD2, DNA polymerase delta small subunit (O48520); POLK, DNA polymerase kappa (Q6JDV7; experimental; PMID:15200644, PMID:17550419); REV3, DNA polymerase zeta catalytic subunit (Q766Z3); POLIB, DNA polymerase I B, chloroplastic/mitochondrial (Q84ND9); POLH, DNA polymerase eta (Q8H2D5; experimental; PMID:16857217, PMID:18366182); RE1, Retrovirus-related Pol polyprotein from transposon RE1 (Q94HW2); POLA, DNA polymerase alpha catalytic subunit (Q9FHA3); POLL, DNA polymerase lambda (Q9FNY4); POLD1, DNA polymerase delta catalytic subunit (Q9LVN7); TERT, Telomerase reverse transcriptase (Q9SPU7; by sequence model); RE2, Retrovirus-related Pol polyprotein from transposon RE2 (Q9ZT94)
- Bacillus phage Nf (Bacteriophage Nf): 2, DNA polymerase (B7SSM2; experimental; PMID:23110220)
- Bacillus phage phi29 (Bacteriophage phi-29): 2, DNA polymerase (P03680; experimental; PMID:3863101)
- Caldanaerobacter subterraneus subsp. tengcongensis (strain DSM 15242 / JCM 11007 / NBRC 100824 / MB4) (Thermoanaerobacter tengcongensis): dinB, DNA polymerase IV (P58965; experimental; PMID:37683741); polC, DNA polymerase III PolC-type (Q8RA32; by sequence model)
- Desulfurococcus sp. (strain Tok): pol, DNA polymerase (Q7SIG7; experimental; PMID:8663453)
- Drosophila melanogaster (Fruit fly): PolQ, DNA polymerase theta (O18475; experimental; PMID:10343651, PMID:15961355, PMID:28542210); pol, Retrovirus-related Pol polyprotein from transposon 17.6 (P04323; by sequence model); POL, Retrovirus-related Pol polyprotein from transposon 412 (P10394; by sequence model); pol, Retrovirus-related Pol polyprotein from transposon gypsy (P10401; by sequence model); pol, Retrovirus-related Pol polyprotein from type-2 retrotransposable element R2DM (P16423; by sequence model); pol, Retrovirus-related Pol polyprotein from transposon 297 (P20825; by sequence model); pol, RNA-directed DNA polymerase from mobile element jockey (P21328; by sequence model); PolA1, DNA polymerase alpha catalytic subunit (P26019; experimental; PMID:6409898, PMID:6773966, PMID:6806812, PMID:7592543); PolD1, DNA polymerase delta catalytic subunit (P54358; experimental; PMID:1360647, PMID:7907087, PMID:8415662); PolG1, DNA polymerase subunit gamma-1, mitochondrial (Q27607; physiological direction left-to-right and right-to-left; experimental; PMID:15537632, PMID:26554610, PMID:2671990, PMID:28430993, PMID:3095323, PMID:8798543); pol, Retrovirus-related Pol polyprotein from transposon opus (Q8I7P9; by sequence model); RTase, Probable RNA-directed DNA polymerase from transposon BS (Q95SX7; by similarity); PolZ1, DNA polymerase zeta catalytic subunit (Q9GSR1; experimental; PMID:15175013); X-element\ORF2, Probable RNA-directed DNA polymerase from transposon X-element (Q9NBX4; by similarity); PolE1, DNA polymerase epsilon catalytic subunit 1 (Q9VCN1; physiological direction left-to-right; experimental; PMID:15135399); PolI, DNA polymerase iota (Q9VHV1; experimental; PMID:11297519); PolH, DNA polymerase eta (Q9VNX1; experimental; PMID:11297519)
- Enterobacteria phage T4 (Bacteriophage T4): 43, DNA-directed DNA polymerase (P04415; experimental; PMID:1332748)
- Escherichia coli: pi-polB, Primer-independent DNA polymerase PolB (P0DPS1; experimental; PMID:29117562); ret, Retron Eco8 reverse transcriptase (P0DV59; curator inference; PMID:33157039); ret, Retron Ec73 reverse transcriptase (P0DV86; experimental; PMID:7529762); ret, Retron Ec67 protein (P21325; experimental; PMID:1378431, PMID:2466332); ret, Retron Ec86 reverse transcriptase (P23070; experimental; PMID:2466573); ret, Retron Ec48 reverse transcriptase (P71276; curator inference; PMID:8878541); ret, Retron Ec78 reverse transcriptase (Q46666; curator inference; PMID:9281493); ret, Retron Ec83 reverse transcriptase (Q47526; curator inference; PMID:1282191)
- Escherichia coli (strain K12): polA, DNA polymerase I (P00582); dnaQ, DNA polymerase III subunit epsilon (P03007); dnaX, DNA polymerase III subunit tau (P06710); holE, DNA polymerase III subunit theta (P0ABS8); dnaE, DNA polymerase III subunit alpha (P10443; experimental; PMID:2932432); polB, DNA polymerase II (P21189); holA, DNA polymerase III subunit delta (P28630); holB, DNA polymerase III subunit delta' (P28631); holD, DNA polymerase III subunit psi (P28632); holC, DNA polymerase III subunit chi (P28905); dinB, DNA polymerase IV (Q47155)
- Escherichia phage RB69 (Bacteriophage RB69): 43, DNA-directed DNA polymerase (Q38087; experimental; PMID:17098747, PMID:18503083, PMID:20795733, PMID:22616982, PMID:24116139)
- Escherichia phage T5 (Enterobacteria phage T5): T5.122, DNA polymerase (P19822; experimental; PMID:773933)
- Escherichia phage T7 (Bacteriophage T7): 5, DNA-directed DNA polymerase (P00581; experimental; PMID:24591606)
- Geobacillus stearothermophilus (Bacillus stearothermophilus): polA, DNA polymerase I (P52026; experimental; PMID:8679703, PMID:9016716)
- Homo sapiens (Human): LINE-1 retrotransposable element ORF2 protein (O00370; experimental; PMID:38096901, PMID:38096902, PMID:9140393); TERT, Telomerase reverse transcriptase (O14746; experimental; PMID:21602826, PMID:29695869); REV3L, DNA polymerase zeta catalytic subunit (O60673; physiological direction left-to-right; experimental; PMID:24449906); POLQ, DNA polymerase theta (O75417; experimental; PMID:14576298, PMID:18503084, PMID:22135286, PMID:25775267, PMID:27311885, PMID:27591252); DNTT, DNA nucleotidylexotransferase (P04053; experimental; PMID:11473582, PMID:16371131, PMID:8163485); POLB, DNA polymerase beta (P06746; experimental; PMID:8841119); POLA1, DNA polymerase alpha catalytic subunit (P09884; physiological direction left-to-right; experimental; PMID:26975377, PMID:893425, PMID:9518481); ERVK-10, Endogenous retrovirus group K member 10 Pol protein (P10266; by sequence model); POLD1, DNA polymerase delta catalytic subunit (P28340; experimental; PMID:19074196, PMID:20334433); POLG, DNA polymerase subunit gamma-1 (P54098; physiological direction left-to-right; experimental; PMID:10827171, PMID:11477093, PMID:11897778, PMID:15167897, PMID:15917273, PMID:19837034, PMID:26056153, PMID:26095671, PMID:37202477, PMID:9558343); ERVK-9, Endogenous retrovirus group K member 9 Pol protein (P63128; by sequence model); HERVK_113, Endogenous retrovirus group K member 113 Pol protein (P63132; by sequence model); ERVK-8, Endogenous retrovirus group K member 8 Pol protein (P63133; by sequence model); ERVK-7, Endogenous retrovirus group K member 7 Pol protein (P63135; by sequence model); ERVK-25, Endogenous retrovirus group K member 25 Pol protein (P63136; by sequence model); POLE, DNA polymerase epsilon catalytic subunit A (Q07864; by similarity); POLN, DNA polymerase nu (Q7Z5Q5; experimental; PMID:12794064, PMID:16787914); PRIMPOL, DNA-directed primase/polymerase protein (Q96LW4; physiological direction left-to-right; experimental; PMID:24126761, PMID:24207056, PMID:25746449); ERVK-6, Endogenous retrovirus group K member 6 Pol protein (Q9BXR3; by sequence model); POLM, DNA-directed DNA/RNA polymerase mu (Q9NP87; experimental; PMID:10747040, PMID:10982892, PMID:12640116, PMID:12888504, PMID:17483519, PMID:17915942, PMID:26240373); ERVK-18, Endogenous retrovirus group K member 18 Pol protein (Q9QC07; by sequence model); POLK, DNA polymerase kappa (Q9UBT6; experimental; PMID:11024016); POLL, DNA polymerase lambda (Q9UGP5; experimental; PMID:10887191, PMID:10982892, PMID:12809503, PMID:14627824, PMID:15537631, PMID:19806195); POLI, DNA polymerase iota (Q9UNA4; experimental; PMID:11013228, PMID:11387224, PMID:20388628, PMID:27555320); ERVK-11, Endogenous retrovirus group K member 11 Pol protein (Q9UQG0; by sequence model); ERVK-19, Endogenous retrovirus group K member 19 Pol protein (Q9WJR5; by sequence model); POLH, DNA polymerase eta (Q9Y253; experimental; PMID:20388628, PMID:27284197, PMID:38212351)
- Human adenovirus C serotype 2 (HAdV-2) (Human adenovirus 2): POL, DNA polymerase (P03261; experimental; PMID:6540263)
- Human immunodeficiency virus type 1 group M subtype B (isolate BH10) (HIV-1): gag-pol, Gag-Pol polyprotein (P03366; experimental; PMID:2476069)
- Mason-Pfizer monkey virus (MPMV) (Simian Mason-Pfizer virus): gag-pro-pol, Gag-Pro-Pol polyprotein (P07572; experimental; PMID:22171253)
- Methanothermobacter thermautotrophicus (strain ATCC 29096 / DSM 1053 / JCM 10044 / NBRC 100330 / Delta H) (Methanobacterium thermoautotrophicum): polB2, DNA polymerase PolB subunit 2 (O26310; experimental; PMID:10497247); polB1, DNA polymerase PolB subunit 1 (O27276; experimental; PMID:10497247); polB, DNA polymerase II small subunit (O27456); polC, DNA polymerase II large subunit (O27579)
- Mus musculus (Mouse): Tert, Telomerase reverse transcriptase (O70372; by sequence model); Dntt, DNA nucleotidylexotransferase (P09838; experimental; PMID:23856622, PMID:23968551); Pol, Retrovirus-related Pol polyprotein (P10400); Pol, LINE-1 retrotransposable element ORF2 protein (P11369; by sequence model); Pola1, DNA polymerase alpha catalytic subunit (P33609; physiological direction left-to-right; experimental; PMID:8026492, PMID:8253737); Pold1, DNA polymerase delta catalytic subunit (P52431; by similarity); Polg, DNA polymerase subunit gamma-1 (P54099; physiological direction left-to-right; experimental; PMID:26095671); Rev3l, DNA polymerase zeta catalytic subunit (Q61493; physiological direction left-to-right; by similarity); Primpol, DNA-directed primase/polymerase protein (Q6P1E7; physiological direction left-to-right; by similarity); Poli, DNA polymerase iota (Q6R3M4; experimental; PMID:15026325); Poln, DNA polymerase nu (Q7TQ07); Polq, DNA polymerase theta (Q8CGS6; experimental; PMID:29058711); Polb, DNA polymerase beta (Q8K409; by similarity); Polm, DNA-directed DNA/RNA polymerase mu (Q9JIW4; by similarity); Polh, DNA polymerase eta (Q9JJN0; by similarity); Polk, DNA polymerase kappa (Q9QUG2; by similarity); Poll, DNA polymerase lambda (Q9QXE2; by similarity); Pole, DNA polymerase epsilon catalytic subunit A (Q9WVF7; by similarity)
- Nitratiruptor phage NrS-1: 28, DNA Primase-polymerase (M5AAG8; experimental; PMID:28265063, PMID:30739783)
- Oryza sativa subsp. japonica (Rice): Os01g0868300, DNA polymerase alpha catalytic subunit (O48653); POLL, DNA polymerase lambda (Q67VC8; experimental; PMID:15206945); Os08g0175600, DNA polymerase I B, mitochondrial (Q6Z4T3); Os08g0175300, DNA polymerase I A, chloroplastic (Q6Z4T5); TERT, Telomerase reverse transcriptase (Q8LKW0; by sequence model); POLD2, DNA polymerase delta small subunit (Q9LRE5); POLD1, DNA polymerase delta catalytic subunit (Q9LRE6)
- Oryzias latipes (Japanese rice fish) (Japanese killifish): tert, Telomerase reverse transcriptase (Q1PS67; experimental; PMID:18039659, PMID:22123986)
- Plasmodium falciparum (isolate 3D7): PREX, Plastidic DNA replication/repair enzyme complex (Q8ILY1; experimental; PMID:15926203, PMID:21570407, PMID:24147857, PMID:24687154, PMID:27487482, PMID:32636411, PMID:35220686, PMID:36191407, PMID:36251801, PMID:39490679)
- Plasmodium falciparum (isolate K1 / Thailand): POLD, DNA polymerase delta catalytic subunit (P30315; experimental; PMID:26911594)
- Pseudomonas phage M6: gp62, DNA-directed DNA polymerase (P0DTK4; experimental; PMID:34522950)
- Pyrococcus abyssi (strain GE5 / Orsay): rep75, Replication initiator protein (O54003); polI, DNA polymerase 1 (P0CL77); polB, DNA polymerase II small subunit (Q9V2F3; experimental; PMID:39738083); polC, DNA polymerase II large subunit (Q9V2F4; experimental; PMID:39738083)
- Rattus norvegicus (Rat): Pold1, DNA polymerase delta catalytic subunit (O54747; by similarity); Pola1, DNA polymerase alpha catalytic subunit (O89042; physiological direction left-to-right; experimental; PMID:10541966); Polb, DNA polymerase beta (P06766; by similarity); Poll, DNA polymerase lambda (Q5RKI3; by similarity); Tert, Telomerase reverse transcriptase (Q673L6; by sequence model); Polg, DNA polymerase subunit gamma-1 (Q9QYV8; physiological direction left-to-right; by similarity)
- Saccharomyces cerevisiae (strain ATCC 204508 / S288c) (Baker's yeast): TY4B-P, Transposon Ty4-P Gag-Pol polyprotein (A0A0B7P3V8); TY1B-A, Truncated transposon Ty1-A Gag-Pol polyprotein (O13527); TY1B-H, Transposon Ty1-H Gag-Pol polyprotein (O13535); TY1B-DR5, Transposon Ty1-DR5 Gag-Pol polyprotein (P0C2I2); TY1B-DR6, Transposon Ty1-DR6 Gag-Pol polyprotein (P0C2I3); TY1B-LR2, Transposon Ty1-LR2 Gag-Pol polyprotein (P0C2I5); TY1B-LR3, Transposon Ty1-LR3 Gag-Pol polyprotein (P0C2I6); TY1B-LR4, Transposon Ty1-LR4 Gag-Pol polyprotein (P0C2I7); TY1B-PR1, Transposon Ty1-PR1 Gag-Pol polyprotein (P0C2I9); TY1B-PR2, Transposon Ty1-PR2 Gag-Pol polyprotein (P0C2J0); TY1B-PR3, Transposon Ty1-PR3 Gag-Pol polyprotein (P0C2J1); TY2B-LR1, Transposon Ty2-LR1 Gag-Pol polyprotein (P0C2J3); TY2B-LR2, Transposon Ty2-LR2 Gag-Pol polyprotein (P0C2J5); TY4B-H, Transposon Ty4-H Gag-Pol polyprotein (P0C2J7); TY2B-F, Transposon Ty2-F Gag-Pol polyprotein (P0CX63); TY2B-GR2, Transposon Ty2-GR2 Gag-Pol polyprotein (P0CX64); POL1, DNA polymerase alpha catalytic subunit A (P13382; experimental; PMID:22119860); REV3, DNA polymerase zeta catalytic subunit (P14284; experimental; PMID:11316789); POL3, DNA polymerase delta catalytic subunit (P15436; experimental; PMID:22119860); MIP1, DNA polymerase gamma (P15801); POL2, DNA polymerase epsilon catalytic subunit A (P21951; experimental; PMID:22119860); TY2B-C, Transposon Ty2-C Gag-Pol polyprotein (P25384); POL4, DNA polymerase IV (P25615); POL31, DNA polymerase delta small subunit (P46957); TY4B-J, Transposon Ty4-J Gag-Pol polyprotein (P47024); TY1B-JR1, Transposon Ty1-JR1 Gag-Pol polyprotein (P47098); TY1B-JR2, Transposon Ty1-JR2 Gag-Pol polyprotein (P47100); TY1B-ML2, Transposon Ty1-ML2 Gag-Pol polyprotein (Q03434); TY2B-DR2, Transposon Ty2-DR2 Gag-Pol polyprotein (Q03494); TY1B-ER1, Transposon Ty1-ER1 Gag-Pol polyprotein (Q03612); TY1B-ER2, Transposon Ty1-ER2 Gag-Pol polyprotein (Q03619); TY1B-DR1, Transposon Ty1-DR1 Gag-Pol polyprotein (Q03855); RAD30, DNA polymerase eta (Q04049; experimental; PMID:9974380); TY1B-MR1, Transposon Ty1-MR1 Gag-Pol polyprotein (Q04214); TY1B-MR2, Transposon Ty1-MR2 Gag-Pol polyprotein (Q04670); TY1B-ML1, Transposon Ty1-ML1 Gag-Pol polyprotein (Q04711); EST2, Telomerase reverse transcriptase (Q06163; by sequence model); TY2B-DR3, Transposon Ty2-DR3 Gag-Pol polyprotein (Q07791); TY1B-DR4, Transposon Ty1-DR4 Gag-Pol polyprotein (Q07793); TY1B-LR1, Transposon Ty1-LR1 Gag-Pol polyprotein (Q12088); TY1B-NL1, Transposon Ty1-NL1 Gag-Pol polyprotein (Q12112); TY2B-OR1, Transposon Ty2-OR1 Gag-Pol polyprotein (Q12113); TY1B-GR1, Transposon Ty1-GR1 Gag-Pol polyprotein (Q12141); TY1B-BR, Transposon Ty1-BR Gag-Pol polyprotein (Q12193); TY1B-GR2, Transposon Ty1-GR2 Gag-Pol polyprotein (Q12269); TY1B-OL, Transposon Ty1-OL Gag-Pol polyprotein (Q12273); TY1B-GR3, Transposon Ty1-GR3 Gag-Pol polyprotein (Q12316); TY2B-GR1, Transposon Ty2-GR1 Gag-Pol polyprotein (Q12337); TY1B-PL, Transposon Ty1-PL Gag-Pol polyprotein (Q12414); TY2B-DR1, Transposon Ty2-DR1 Gag-Pol polyprotein (Q12472); TY1B-BL, Transposon Ty1-BL Gag-Pol polyprotein (Q12490); TY2B-B, Transposon Ty2-B Gag-Pol polyprotein (Q12491); TY2B-OR2, Transposon Ty2-OR2 Gag-Pol polyprotein (Q12501); TY3B-I, Transposon Ty3-I Gag-Pol polyprotein (Q7LHG5; by sequence model); TY1B-OR, Transposon Ty1-OR Gag-Pol polyprotein (Q92393); TY1B-DR3, Transposon Ty1-DR3 Gag-Pol polyprotein (Q99231); TY3B-G, Transposon Ty3-G Gag-Pol polyprotein (Q99315; by sequence model); TY1B-NL2, Transposon Ty1-NL2 Gag-Pol polyprotein (Q99337)
- Schizosaccharomyces pombe (strain 972 / ATCC 24843) (Fission yeast): Tf2-10, Transposon Tf2-10 polyprotein (A0AAN2H6E2; by sequence model); Tf2-13, Transposon Tf2-13 polyprotein (A0AAN2H8A8; by sequence model); trt1, Telomerase reverse transcriptase (O13339; experimental; PMID:24793650); mug40, DNA polymerase kappa (O74944); Tf2-1, Transposon Tf2-1 polyprotein (P0CT34; by sequence model); Tf2-2, Transposon Tf2-2 polyprotein (P0CT35; by sequence model); Tf2-3, Transposon Tf2-3 polyprotein (P0CT36; by sequence model); Tf2-4, Transposon Tf2-4 polyprotein (P0CT37; by sequence model); Tf2-5, Transposon Tf2-5 polyprotein (P0CT38; by sequence model); Tf2-6, Transposon Tf2-6 polyprotein (P0CT39; by sequence model); Tf2-9, Transposon Tf2-9 polyprotein (P0CT40; by sequence model); Tf2-12, Transposon Tf2-12 polyprotein (P0CT41; by sequence model); Tf2-7, Transposon Tf2-7 polyprotein (P0CT42; by sequence model); Tf2-8, Transposon Tf2-8 polyprotein (P0CT43; by sequence model); pol1, DNA polymerase alpha catalytic subunit (P28040; physiological direction left-to-right; by similarity); pol3, DNA polymerase delta catalytic subunit (P30316; by similarity); pol2, DNA polymerase epsilon catalytic subunit A (P87154; by similarity); cdc1, DNA polymerase subunit delta-2 (P87324); pol4, DNA polymerase type-X family protein pol4 (Q09693); mip1, DNA polymerase gamma (Q12704); rev3, DNA polymerase zeta catalytic subunit (Q9P6L6; by similarity); Tf2-11, Transposon Tf2-11 polyprotein (Q9UR07; by sequence model)
- Spodoptera frugiperda (Fall armyworm): TERT, Telomerase reverse transcriptase (A0A9R0D6U6; experimental; PMID:40020192)
- Takifugu rubripes (Japanese pufferfish) (Fugu rubripes): tert, Telomerase reverse transcriptase (Q4KTA7; experimental; PMID:18039659, PMID:24055314)
- Tetrahymena thermophila (strain SB210): TERT, Telomerase reverse transcriptase (O77448; experimental; PMID:10944124, PMID:15696174, PMID:16462747, PMID:20713447)
- Thermococcus kodakarensis (strain ATCC BAA-918 / JCM 12380 / KOD1) (Pyrococcus kodakaraensis (strain KOD1)): pol, DNA polymerase (P77933; experimental; PMID:9361436); polC, DNA polymerase II large subunit (Q5JET0)
- Thermus caldophilus: polA, DNA polymerase I, thermostable (P80194; experimental; PMID:8508785)
- Trichoplusia ni (Cabbage looper): TERT, Telomerase reverse transcriptase (A0A7E5VNM5; experimental; PMID:40020192)
- Vibrio phage phiVC8: dpoZ, DNA polymerase DpoZ (G3FFN8; experimental; PMID:33926956)
- AKV murine leukemia virus (AKR (endogenous) murine leukemia virus): pol, Gag-Pol polyprotein (P03356; by sequence model)
- Acanthamoeba polyphaga mimivirus (APMV): POLB, DNA polymerase (Q5UQR0); MIMI_L318, Probable DNA polymerase family X (Q7T6Y4)
- Acetivibrio thermocellus (strain ATCC 27405 / DSM 1237 / JCM 9322 / NBRC 103400 / NCIMB 10682 / NRRL B-4536 / VPI 7372) (Clostridium thermocellum): dinB, DNA polymerase IV (A3DH61; by sequence model)
- Acidianus bottle-shaped virus (isolate Italy/Pozzuoli) (ABV): ORF653, DNA polymerase (A4ZU91)
- Acinetobacter baylyi (strain ATCC 33305 / BD413 / ADP1): dinB, DNA polymerase IV (Q6FFG4; by sequence model)
- Actinobacillus pleuropneumoniae serotype 3 (strain JL03): dinB, DNA polymerase IV (B0BPX9; by sequence model)
- Actinobacillus pleuropneumoniae serotype 5b (strain L20): dinB, DNA polymerase IV (A3N148; by sequence model)
- Acyrthosiphon pisum secondary endosymbiont phage 1 (Bacteriophage APSE-1): 45, Probable DNA polymerase (Q9T1Q3; by similarity)
- Aeromonas hydrophila subsp. hydrophila (strain ATCC 7966 / DSM 30187 / BCRC 13018 / CCUG 14551 / JCM 1027 / KCTC 2358 / NCIMB 9240 / NCTC 8049): dinB, DNA polymerase IV (A0KHD5; by sequence model)
- Aeropyrum pernix (strain ATCC 700893 / DSM 11879 / JCM 9820 / NBRC 100138 / K1): polA, DNA polymerase 1 (O93745); polB, DNA polymerase 2 (O93746)
- African swine fever virus (isolate Pig/Kenya/KEN-50/1950) (ASFV): Ken-102, DNA polymerase beta (P0C974); Ken-109, Repair DNA polymerase X (P0C986; by similarity)
- African swine fever virus (isolate Pig/Portugal/Lis 60/1960) (ASFV): DPOL, DNA polymerase beta (P43139)
- African swine fever virus (isolate Tick/Malawi/Lil 20-1/1983) (ASFV): Mal-098, DNA polymerase beta (P0C972); Mal-105, Repair DNA polymerase X (P0C984; by similarity)
- African swine fever virus (isolate Tick/South Africa/Pretoriuskop Pr4/1996) (ASFV): DPOL, DNA polymerase beta (P0C971); Pret-109, Repair DNA polymerase X (P0C983; by similarity)
- African swine fever virus (isolate Warthog/Namibia/Wart80/1980) (ASFV): War-100, DNA polymerase beta (P0C973); War-107, Repair DNA polymerase X (P0C985; by similarity)
- Agaricus bitorquis (Pavement mushroom) (Psalliota bitorquis): Probable DNA polymerase (P30322)
- Agrobacterium fabrum (strain C58 / ATCC 33970) (Agrobacterium tumefaciens (strain C58)): dnaE2-3, Error-prone DNA polymerase 3 (Q8U642; by sequence model); dnaE2-1, Error-prone DNA polymerase 1 (Q8UAY9; by sequence model); dinB1, DNA polymerase IV 1 (Q8UFV3); dinB2, DNA polymerase IV 2 (Q8UJK7); dnaE2-2, Error-prone DNA polymerase 2 (Q8UKK2; by sequence model)
- Akkermansia muciniphila (strain ATCC BAA-835 / DSM 22959 / JCM 33894 / BCRC 81048 / CCUG 64013 / CIP 107961 / Muc): dinB, DNA polymerase IV (B2UKN1; by sequence model)
- Alcelaphine herpesvirus 1 (strain C500) (AlHV-1) (Malignant catarrhal fever virus): 9, DNA polymerase catalytic subunit (O36363)
- Alkalilimnicola ehrlichii (strain ATCC BAA-1101 / DSM 17681 / MLHE-1): dinB, DNA polymerase IV (Q0A4X2; by sequence model); dnaE2, Error-prone DNA polymerase (Q0A9G3; by sequence model)
- Alkaliphilus oremlandii (strain OhILAs) (Clostridium oremlandii (strain OhILAs)): dinB, DNA polymerase IV (A8MGJ5; by sequence model)
- Ambystoma mexicanum (Axolotl): DNTT, DNA nucleotidylexotransferase (O57486; by similarity)
- Anaeromyxobacter dehalogenans (strain 2CP-C): dnaE2, Error-prone DNA polymerase (Q2IIA8; by sequence model)
- Anaeromyxobacter dehalogenans (strain ATCC BAA-258 / DSM 21875 / 2CP-1): dnaE2, Error-prone DNA polymerase (B8JAF5; by sequence model)
- Anaeromyxobacter sp. (strain K): dnaE2, Error-prone DNA polymerase (B4UDQ9; by sequence model)
- Aquifex aeolicus (strain VF5): dnaQ, DNA polymerase III subunit epsilon (O67074); dnaE, DNA polymerase III subunit alpha (O67125); holA, Probable DNA polymerase III subunit delta (O67189); polA, DNA polymerase I (O67779)
- Archaeoglobus fulgidus (strain ATCC 49558 / DSM 4304 / JCM 9628 / NBRC 100126 / VC-16): polB, DNA polymerase II small subunit (O28484); polC, DNA polymerase II large subunit (O28552); pol, DNA polymerase (O29753)
- Arctic squirrel hepatitis virus (ASHV): P, Protein P (Q64898; by sequence model)
- Aromatoleum aromaticum (strain DSM 19018 / LMG 30748 / EbN1) (Azoarcus sp. (strain EbN1)): dnaE2, Error-prone DNA polymerase (Q5P4A4; by sequence model)
- Ascobolus immersus: Probable DNA polymerase (P22374)
- Aspergillus fumigatus (strain ATCC MYA-4609 / CBS 101355 / FGSC A1100 / Af293) (Neosartorya fumigata): pol2, DNA polymerase epsilon catalytic subunit A (Q4WXH8; by similarity)
- Aspergillus nidulans (strain FGSC A4 / ATCC 38163 / CBS 112.46 / NRRL 194 / M139) (Emericella nidulans): pol2, DNA polymerase epsilon catalytic subunit A (O93845; by similarity)
- Autographa californica nuclear polyhedrosis virus (AcMNPV): POL, DNA polymerase (P18131)
- Avian leukosis virus (ALV): pol, Gag-Pol polyprotein (Q7SQ98; by sequence model)
- Avian leukosis virus subgroup A (isolate RSA) (ALV-A RSA): gag-pol, Gag-Pol polyprotein (Q04095; by sequence model)
- Avian reticuloendotheliosis virus: pol, Gag-Pol polyprotein (P03360; by sequence model)
- Azoarcus olearius: dnaE2, Error-prone DNA polymerase (A1KCL7; by sequence model)
- Baboon endogenous virus (strain M7): pol, Gag-Pol polyprotein (P10272; by sequence model)
- Bacillus anthracis: dinB, DNA polymerase IV (Q81M86; by sequence model)
- Bacillus caldotenax: polA, DNA polymerase I (Q04957)
- Bacillus cereus (strain ATCC 14579 / DSM 31 / CCUG 7414 / JCM 2152 / NBRC 15305 / NCIMB 9373 / NCTC 2599 / NRRL B-3711): dinB, DNA polymerase IV (Q818U9; by sequence model); polC, DNA polymerase III PolC-type (Q819Y5; by sequence model)
- Bacillus cereus (strain ZK / E33L): dinB, DNA polymerase IV (Q635E0; by sequence model)
- Bacillus phage B103 (Bacteriophage B103): 2, DNA polymerase (Q37882; by similarity)
- Bacillus phage M2 (Bacteriophage M2): G, DNA polymerase (P19894; by similarity)
- Bacillus phage PZA (Bacteriophage PZA): 2, DNA polymerase (P06950; by similarity)
- Bacillus phage SP01 (Bacteriophage SP01): 31, DNA polymerase (P30314)
- Bacillus phage SP02 (Bacteriophage SP02): L, DNA polymerase (P06225)
- Bacillus phage SPbeta (Bacillus phage SPBc2) (Bacteriophage SP-beta): DNA-directed DNA polymerase (O64146; curator inference)
- Bacillus subtilis (strain 168): yorL, Probable DNA polymerase YorL (O31902); dnaE, DNA polymerase III subunit alpha (O34623); polA, DNA polymerase I (O34996); dnaX, DNA polymerase III subunit tau (P09122); polC, DNA polymerase III PolC-type (P13267); holB, DNA polymerase III subunit delta' (P37540); holA, DNA polymerase III subunit delta (P54459); dinB1, DNA polymerase IV 1 (P54545); dinB2, DNA polymerase IV 2 (P54560); polX, DNA polymerase/3'-5' exonuclease PolX (P94544)
- Bacillus velezensis (strain DSM 23117 / BGSC 10A6 / LMG 26770 / FZB42) (Bacillus amyloliquefaciens subsp. plantarum): dinB, DNA polymerase IV (A7Z6F3; by sequence model)
- Bacteroides fragilis (strain YCH46): dinB, DNA polymerase IV (Q64X95; by sequence model)
- Bdellovibrio bacteriovorus (strain ATCC 15356 / DSM 50701 / NCIMB 9529 / HD100): dnaE2, Error-prone DNA polymerase (Q6MQS6; by sequence model)
- Bombyx mori nuclear polyhedrosis virus (BmNPV): POL, DNA polymerase (P41712)
- Bordetella bronchiseptica (strain ATCC BAA-588 / NCTC 13252 / RB50) (Alcaligenes bronchisepticus): dnaE2, Error-prone DNA polymerase (Q7WHW8; by sequence model)
- Bordetella parapertussis (strain 12822 / ATCC BAA-587 / NCTC 13253): dnaE2, Error-prone DNA polymerase (Q7W9W1; by sequence model)
- Borreliella burgdorferi (strain ATCC 35210 / DSM 4680 / CIP 102532 / B31) (Borrelia burgdorferi): polA, DNA polymerase I (O51498); dnaE, DNA polymerase III subunit alpha (O51526)
- Bos taurus (Bovine): DNTT, DNA nucleotidylexotransferase (P06526; by similarity); POLD1, DNA polymerase delta catalytic subunit (P28339; by similarity); PRIMPOL, DNA-directed primase/polymerase protein (Q08DZ8; physiological direction left-to-right; by similarity); POLB, DNA polymerase beta (Q27958; by similarity); TERT, Telomerase reverse transcriptase (Q27ID4; by sequence model)
- Bovine adenovirus 2 (BAdV-2) (Mastadenovirus bos2): POL, DNA polymerase (O72539; by sequence model)
- Bovine adenovirus B serotype 3 (BAdV-3) (Mastadenovirus bos3): POL, DNA polymerase (O72540; by sequence model)
- Bovine immunodeficiency virus (strain R29) (BIV) (Bovine immunodeficiency-like virus): gag-pol, Gag-Pol polyprotein (P19560; by sequence model)
- Bovine leukemia virus (isolate Australian) (BLV): pol, Gag-Pro-Pol polyprotein (P25059; by sequence model)
- Bovine leukemia virus (isolate Japanese BLV-1) (BLV): pol, Gag-Pro-Pol polyprotein (P03361; by sequence model)
- Bradyrhizobium diazoefficiens (strain JCM 10833 / BCRC 13528 / IAM 13628 / NBRC 14792 / USDA 110): dnaE2, Error-prone DNA polymerase (Q89QU8; by sequence model)
- Bradyrhizobium sp. (strain ORS 278): dnaE2, Error-prone DNA polymerase (A4YRD9; by sequence model)
- Bradysia coprophila (Dark-winged fungus gnat) (Sciara coprophila): Retrovirus-related Pol polyprotein from type-1 retrotransposable element R1 (Q03277; by sequence model); Retrovirus-related Pol polyprotein from type-1 retrotransposable element R2 (Q03279; by sequence model)
- Brucella abortus biovar 1 (strain 9-941): dnaE2, Error-prone DNA polymerase (Q57FU7; by sequence model)
- Brucella melitensis biotype 1 (strain ATCC 23456 / CCUG 17765 / NCTC 10094 / 16M): dinB, DNA polymerase IV (Q8YC76; by sequence model); dnaE2, Error-prone DNA polymerase (Q8YEK2; by sequence model)
- Brucella suis biovar 1 (strain 1330): dinB, DNA polymerase IV (Q8FW50; by sequence model); dnaE2, Error-prone DNA polymerase (Q8G381; by sequence model)
- Buchnera aphidicola subsp. Acyrthosiphon pisum (strain APS) (Acyrthosiphon pisum symbiotic bacterium): dnaE, DNA polymerase III subunit alpha (P57332); dnaQ, DNA polymerase III subunit epsilon (P57337); holB, DNA polymerase III subunit delta' (P57435); holA, DNA polymerase III subunit delta (P57520); dnaX, DNA polymerase III subunit gamma (P57553)
- Buchnera aphidicola subsp. Baizongia pistaciae (strain Bp): dnaX, DNA polymerase III subunit gamma (Q89A95); holA, DNA polymerase III subunit delta (Q89AC0); holB, DNA polymerase III subunit delta' (Q89AG8); dnaQ, DNA polymerase III subunit epsilon (Q89AN3); dnaE, DNA polymerase III subunit alpha (Q89AN8)
- Buchnera aphidicola subsp. Schizaphis graminum (strain Sg): dnaQ, DNA polymerase III subunit epsilon (Q08880); dnaX, DNA polymerase III subunit gamma (Q8K983); holA, DNA polymerase III subunit delta (Q8K9B8); holB, DNA polymerase III subunit delta' (Q8K9J2); dnaE, DNA polymerase III subunit alpha (Q8K9S3)
- Burkholderia mallei (strain ATCC 23344): dnaE2, Error-prone DNA polymerase (Q62F99; by sequence model)
- Burkholderia pseudomallei (strain K96243): dnaE2, Error-prone DNA polymerase (Q63XR8; by sequence model)
- Caenorhabditis elegans: polq-1, DNA polymerase theta (A0FLQ6; by similarity); polk-1, DNA polymerase kappa (P34409); pold-1, DNA polymerase delta catalytic subunit (P90829); pold-2, Probable DNA polymerase delta small subunit (Q19366)
- Caldicellulosiruptor bescii (strain ATCC BAA-1888 / DSM 6725 / KCTC 15123 / Z-1320) (Anaerocellum thermophilum): polA, DNA polymerase I (Q59156)
- Campylobacter jejuni subsp. jejuni serotype O:2 (strain ATCC 700819 / NCTC 11168): dnaE, DNA polymerase III subunit alpha (Q9PPI9)
- Candida albicans (Yeast): POL3, DNA polymerase delta catalytic subunit (P46588)
- Candida glabrata (strain ATCC 2001 / BCRC 20586 / JCM 3761 / NBRC 0622 / NRRL Y-65 / CBS 138) (Yeast) (Nakaseomyces glabratus): POL2, DNA polymerase epsilon catalytic subunit A (Q6FNY7; by similarity)
- Canine adenovirus serotype 1 (strain CLL) (CAdV-1) (Canine adenovirus 1 (strain CLL)): POL, DNA polymerase (Q65946; by sequence model)
- Canine adenovirus serotype 2 (strain Toronto A 26-61) (CAdV-2) (Canine adenovirus 2 (strain Toronto A 26-61)): POL, DNA polymerase (P87553; by sequence model)
- Canis lupus familiaris (Dog) (Canis familiaris): TERT, Telomerase reverse transcriptase (Q6A548; by sequence model)
- Caprine arthritis encephalitis virus (strain Cork) (CAEV-Co): pol, Pol polyprotein (P33459; by sequence model)
- Carboxydothermus hydrogenoformans (strain ATCC BAA-161 / DSM 6008 / Z-2901): dinB, DNA polymerase IV (Q3ABL2; by sequence model)
- Carnation etched ring virus (CERV): ORF V, Enzymatic polyprotein (P05400; by sequence model)
- Cas-Br-E murine leukemia virus: gag-pol, Gag-Pol polyprotein (P08361; by sequence model)
- Cassava vein mosaic virus (CsVMV): ORF 3, Putative enzymatic polyprotein (Q89703; by sequence model)
- Cauliflower mosaic virus (strain BBC) (CaMV): ORF V, Enzymatic polyprotein (Q02964; by sequence model)
- Cauliflower mosaic virus (strain CM-1841) (CaMV): ORF V, Enzymatic polyprotein (P03555; by sequence model)
- Cauliflower mosaic virus (strain D/H) (CaMV): ORF V, Enzymatic polyprotein (P03556; by sequence model)
- Cauliflower mosaic virus (strain NY8153) (CaMV): ORF V, Enzymatic polyprotein (Q00962; by sequence model)
- Cauliflower mosaic virus (strain Strasbourg) (CaMV): ORF V, Enzymatic polyprotein (P03554; by sequence model)
- Caulobacter vibrioides (strain ATCC 19089 / CIP 103742 / CB 15) (Caulobacter crescentus): dnaE2, Error-prone DNA polymerase (Q9A3J3); dinB, DNA polymerase IV (Q9A5I1; by sequence model); dnaE1, DNA polymerase III subunit alpha (Q9A700)
- Caulobacter vibrioides (strain NA1000 / CB15N) (Caulobacter crescentus): dnaE1, DNA polymerase III subunit alpha (B8GWS6); dnaE2, Error-prone DNA polymerase (B8H427)
- Cenarchaeum symbiosum (strain A): polC, DNA polymerase II large subunit (A0RYM0; by sequence model)
- Cestrum yellow leaf curling virus (CmYLCV): ORF V, Enzymatic polyprotein (Q7TD08; by sequence model)
- Chimpanzee hepatitis B virus (isolate United Kingdom/LSH/1988) (HBVcpz): P, Protein P (P12900; by sequence model)
- Chlamydia muridarum (strain MoPn / Nigg): dnaE, DNA polymerase III subunit alpha (Q9PJJ7)
- Chlamydia pneumoniae (Chlamydophila pneumoniae): dnaE, DNA polymerase III subunit alpha (Q9Z7N8)
- Chlamydia trachomatis serovar D (strain ATCC VR-885 / DSM 19411 / UW-3/Cx): dnaE, DNA polymerase III subunit alpha (O84549)
- Chloroflexus aurantiacus (strain ATCC 29366 / DSM 635 / J-10-fl): polA, DNA polymerase I (O08307)
- Choristoneura biennis entomopoxvirus (CbEPV): POL, DNA polymerase (P30319)
- Choristoneura fumiferana nuclear polyhedrosis virus (CfMNPV): POL, DNA polymerase (Q90162)
- Chrysochromulina ericina virus (CeV01): dpo, DNA polymerase (A7U6F1)
- Citrobacter koseri (strain ATCC BAA-895 / CDC 4225-83 / SGSC4696): dinB, DNA polymerase IV (A8AKQ2; by sequence model)
- Claviceps purpurea (Ergot fungus) (Sphacelia segetum): Probable DNA polymerase (P22373)
- Clostridioides difficile (strain 630) (Peptoclostridium difficile): dinB, DNA polymerase IV (Q18A91; by sequence model)
- Clostridium acetobutylicum (strain ATCC 824 / DSM 792 / JCM 1419 / IAM 19013 / LMG 5710 / NBRC 13948 / NRRL B-527 / VKM B-1787 / 2291 / W): dinB, DNA polymerase IV (Q97MB3; by sequence model)
- Clostridium kluyveri (strain ATCC 8527 / DSM 555 / NBRC 12016 / NCIMB 10680 / K1): dinB, DNA polymerase IV (A5N2U5; by sequence model)
- Clostridium perfringens (strain 13 / Type A): polC, DNA polymerase III PolC-type (Q8XJR3; by sequence model); dinB, DNA polymerase IV (Q8XK37; by sequence model)
- Clostridium perfringens (strain ATCC 13124 / DSM 756 / JCM 1290 / NCIMB 6125 / NCTC 8237 / Type A): dinB, DNA polymerase IV (Q0TQ38; by sequence model)
- Clostridium perfringens (strain SM101 / Type A): dinB, DNA polymerase IV (Q0SSQ2; by sequence model)
- Clostridium tetani (strain Massachusetts / E88): polC, DNA polymerase III PolC-type (Q895K2; by sequence model)
- Colwellia psychrerythraea (strain 34H / ATCC BAA-681) (Vibrio psychroerythus): dinB, DNA polymerase IV (Q487H6; by sequence model)
- Commelina yellow mottle virus (CoYMV): Polyprotein P3 (P19199; by sequence model)
- Corynebacterium diphtheriae (strain ATCC 700971 / NCTC 13129 / Biotype gravis): dinB, DNA polymerase IV (Q6NGD8; by sequence model); dnaE2, Error-prone DNA polymerase (Q6NJ04; by sequence model)
- Corynebacterium efficiens (strain DSM 44549 / YS-314 / AJ 12310 / JCM 11189 / NBRC 100395): dnaE2, Error-prone DNA polymerase (Q8FRX6; by sequence model)
- Corynebacterium glutamicum (strain ATCC 13032 / DSM 20300 / JCM 1318 / BCRC 11384 / CCUG 27702 / LMG 3730 / NBRC 12168 / NCIMB 10025 / NRRL B-2784 / 534): dnaE2, Error-prone DNA polymerase (Q6M7C6; by sequence model); dinB, DNA polymerase IV (Q8NNP4; by sequence model)
- Corynebacterium glutamicum (strain R): dinB, DNA polymerase IV (A4QFK8; by sequence model)
- Corynebacterium jeikeium (strain K411): dnaE2, Error-prone DNA polymerase (Q4JTH1; by sequence model)
- Cronobacter sakazakii (strain ATCC BAA-894) (Enterobacter sakazakii): dinB, DNA polymerase IV (A7MEN4; by sequence model)
- Cryptococcus deneoformans (strain B-3501A) (Cryptococcus neoformans var. neoformans serotype D): POL2, DNA polymerase epsilon catalytic subunit A (P0CN27; by similarity)
- Cryptococcus deneoformans (strain JEC21 / ATCC MYA-565) (Cryptococcus neoformans var. neoformans serotype D): POL2, DNA polymerase epsilon catalytic subunit A (P0CN26; by similarity)
- Cutibacterium acnes (strain DSM 16379 / KPA171202) (Propionibacterium acnes): dinB, DNA polymerase IV (Q6A763; by sequence model); dnaE2, Error-prone DNA polymerase (Q6A780; by sequence model)
- Danio rerio (Zebrafish) (Brachydanio rerio): primpol, DNA-directed primase/polymerase protein (Q32PL8; physiological direction left-to-right; by similarity); polb, DNA polymerase beta (Q6DRD3; by similarity)
- Debaryomyces hansenii (strain ATCC 36239 / CBS 767 / BCRC 21394 / JCM 1990 / NBRC 0083 / IGC 2968) (Yeast) (Torulaspora hansenii): POL2, DNA polymerase epsilon catalytic subunit A (Q6BNG2; by similarity)
- Dechloromonas aromatica (strain RCB): dnaE2, Error-prone DNA polymerase (Q47EP3; by sequence model)
- Dehalococcoides mccartyi (strain ATCC BAA-2100 / JCM 16839 / KCTC 5957 / BAV1): dinB, DNA polymerase IV (A5FSS1; by sequence model)
- Dehalococcoides mccartyi (strain ATCC BAA-2266 / KCTC 15142 / 195) (Dehalococcoides ethenogenes (strain 195)): dinB, DNA polymerase IV (Q3ZAI3; by sequence model)
- Dehalococcoides mccartyi (strain CBDB1): dinB, DNA polymerase IV (Q3ZWB2; by sequence model)
- Deinococcus radiodurans (strain ATCC 13939 / DSM 20539 / JCM 16871 / CCUG 27074 / LMG 4051 / NBRC 15346 / NCIMB 9279 / VKM B-1422 / R1): polA, DNA polymerase I (P52027); dnaE, DNA polymerase III subunit alpha (Q9RX08)
- Desulfatibacillum aliphaticivorans: dinB, DNA polymerase IV (B8FBE8; by sequence model)
- Desulfotalea psychrophila (strain LSv54 / DSM 12343): dinB, DNA polymerase IV (Q6AL48; by sequence model)
- Dictyostelium discoideum (Social amoeba): pold1, DNA polymerase delta catalytic subunit (Q54N97); pole, DNA polymerase epsilon catalytic subunit A (Q54RD4; by similarity); pola1, DNA polymerase alpha catalytic subunit (Q54SV8)
- Drosophila funebris (Fruit fly): jockey\pol, RNA-directed DNA polymerase from mobile element jockey (P21329; by sequence model)
- Duck hepatitis B virus (isolate Shanghai/DHBVQCA34) (DHBV): P, Protein P (Q66403; by sequence model)
